Regulated entity: acetate
Type: small molecule
Organism: Homo sapiens
Identifier: CHEBI:30089

Curated causal relations that act on it:
- MACROD2 (ADP-ribose glycohydrolase MACROD2) up-regulates the quantity of acetate (small molecule) by chemical modification.
  Evidence (PMID 32257385; Homo sapiens): MACROD2 is a protein-coding gene located at a fragile site on human chromosome 20. The MACROD2 protein is a deacetylase involved in the removal of ADP-ribose from mono-ADP-ribosylated proteins
- ACSS1 (Acetyl-coenzyme A synthetase 2-like, mitochondrial) down-regulates the quantity of acetate (small molecule) by chemical modification.
  Evidence (PMID 10843999): The gene encodes acetyl-CoA synthetase (ACS), the cytosolic enzyme that activates acetate so that it can be used for lipid synthesis or for energy generation.  The recombinant enzyme produced acetyl-CoA from acetate in a reaction that required ATP.
- ACSS2 (Acetyl-coenzyme A synthetase, cytoplasmic) down-regulates the quantity of acetate (small molecule) by chemical modification.
  Evidence (PMID 10843999): The gene encodes acetyl-CoA synthetase (ACS), the cytosolic enzyme that activates acetate so that it can be used for lipid synthesis or for energy generation.  The recombinant enzyme produced acetyl-CoA from acetate in a reaction that required ATP.
- ACSS3 (Acyl-CoA synthetase short-chain family member 3, mitochondrial) down-regulates the quantity of acetate (small molecule) by chemical modification.
  Evidence (PMID 10843999): The gene encodes acetyl-CoA synthetase (ACS), the cytosolic enzyme that activates acetate so that it can be used for lipid synthesis or for energy generation.  The recombinant enzyme produced acetyl-CoA from acetate in a reaction that required ATP.